HAL (Homo sapiens): relations recorded in PathBank
Pathway Commons derived these pairs by rule from the database's reactions. Any PMIDs belong to those reactions, and may not test the pair.

HAL catalyses a step that follows the step catalysed by ADA; AMPD1; CTH; DCTD; GDA; GMPR; GNPDA1; UPB1.
HAL catalyses a step that precedes the step catalysed by ADA; AMPD1; GMPR [PMID 8530107]; GMPS; UPB1.